# PKC eta

Organism: Homo sapiens
Source: Phospho.ELM

Substrates and sites (2):
- PRKD1 (protein kinase D1): S738 FGFARIIGEKSFRRSVVGTPA; S742 RIIGEKSFRRSVVGTPAYLAP; PMID 11741879, 15024053
- ITGB2 (integrin subunit beta 2): S745 YRRFEKEKLKSQWNNDNPLFK; T758 NNDNPLFKSATTTVMNPKFAE; PMID 11700305
